# SLC39 family of metal ion transporters
Organism: Homo sapiens
Source: scConnect, family

Members (14):
SLC39A1, SLC39A10, SLC39A11, SLC39A12, SLC39A13, SLC39A14, SLC39A2, SLC39A3, SLC39A4, SLC39A5, SLC39A6, SLC39A7, SLC39A8, SLC39A9